EC 1.2.1.46: formaldehyde dehydrogenase (BRENDA) (part 1 of 2)
Synonyms: dehydrogenase, formaldehyde, DL-FDH, dlFalDH, dye-linked formaldehyde dehydrogenase, FADH, FALDH, FdDH, FDH, fdhA, formaldehyde dehydrogenase, glutathione-independent FDH, glutathione-independent formaldehyde dehydrogenase, NAD+- and glutathione-dependent formaldehyde dehydrogenase, NAD+- and glutathione-independent formaldehyde dehydrogenase, NAD+- and glutathione_dependent formaldehyde dehydrogenase, NAD+-dependent formaldehyde dehydrogenase, NAD-dependent formaldehyde dehydrogenase, NAD-linked formaldehyde dehydrogenase
BRENDA pathways: non-pathway related; propanol degradation
KEGG pathways: Biosynthesis of secondary metabolites; Chloroalkane and chloroalkene degradation; Glycolysis / Gluconeogenesis; Methane metabolism; Microbial metabolism in diverse environments; Pyruvate metabolism
MetaCyc pathways: ethanol degradation II; ethanol degradation III; ethanol degradation IV; formaldehyde oxidation II (glutathione-dependent); formaldehyde oxidation IV (thiol-independent); hypotaurine degradation; isopropylamine degradation; methanol oxidation to carbon dioxide; methylglyoxal degradation VII

Attwood, M.M. Formaldehyde dehydrogenases from methylotrophs (1990), Methods Enzymol., 188, 314-330.
Organisms: Arthrobacter sp., Methylophilus methylotrophus
Protein: P1 NCIB 11625 [Arthrobacter sp.]
Substrates and products: formaldehyde + NAD+ + H2O -> formate + NADH [Arthrobacter sp., Methylophilus methylotrophus]; no substrates are propionaldehyde, n-butyraldehyde, isobutyraldehyde, valeraldehyde, acetaldehyde, benzaldehyde [Arthrobacter sp.]
Cofactors: no activity with NADP+ [Arthrobacter sp.]; NAD+ [Arthrobacter sp.]
Inhibitors (-): 2,2'-bipyridine [Arthrobacter sp.]; 8-hydroxyquinoline [Arthrobacter sp.]; o-phenanthroline [Arthrobacter sp.]
KM: 0.074 mM for formaldehyde [Arthrobacter sp.]; 0.45 mM for NAD+ [Arthrobacter sp.]
Subunits: monomer (1 * 48000, SDS-PAGE) [Arthrobacter sp.]
Molecular weight: 43500 Da (gel filtration) [Arthrobacter sp.]; 48000 Da (1 * 48000, SDS-PAGE) [Arthrobacter sp.]
pH optimum: 8.1-8.5 [Arthrobacter sp.]
Thermal stability: 45 °C (stable for 6 min) [Arthrobacter sp.]
Storage: -20°C, stable for at least 1 month [Arthrobacter sp.]
Purification: partial [Arthrobacter sp.]

Hohnloser, W.; Osswald, B.; Lingens, F. Enzymological aspects of caffeine demethylation and formaldehyde oxidation by Pseudomonas putida C1 (1980), Hoppe-Seyler's Z. Physiol. Chem., 361, 1763-1766.
Organisms: Pseudomonas putida, Pseudomonas putida C1 / ATCC 17453
Substrates and products: formaldehyde + NAD+ + H2O -> formate + NADH [Pseudomonas putida, Pseudomonas putida C1 / ATCC 17453]
Cofactors: NAD+ [Pseudomonas putida]
Metals and ions: independent of Mg2+ [Pseudomonas putida]
KM: 0.2 mM for formaldehyde [Pseudomonas putida]; 0.5 mM for NAD+ [Pseudomonas putida]
Specific activity: 8.3 µmol/min/mg [Pseudomonas putida]
Molecular weight: 250000 Da (gel filtration) [Pseudomonas putida]
pH optimum: 8.5-9 [Pseudomonas putida]
Temperature optimum: 30-35 °C [Pseudomonas putida]
Purification: C1 [Pseudomonas putida]

Ogushi, S.; Ando, M.; Tsuru, D. Substrate specificity of formaldehyde dehydrogenase from Pseudomonas putida (1984), Agric. Biol. Chem., 48, 597-601.
Organisms: Pseudomonas putida, Pseudomonas putida C-83
Protein: C-83 [Pseudomonas putida, Pseudomonas putida C-83]
Natural substrates and products: formaldehyde + NAD+ + H2O -> formate + NADH (enzyme of creatinine metabolism) [Pseudomonas putida]
Substrates and products: acetaldehyde + NAD+ + H2O -> acetate + NADH + H+ [Pseudomonas putida, Pseudomonas putida C-83]; aryl alcohol + NAD+ + H2O -> ? + NADH [Pseudomonas putida]; benzyl alcohol + NAD+ + H2O -> ? + NADH [Pseudomonas putida]; formaldehyde + NAD+ + H2O => formate + NADH [Pseudomonas putida]; isobutanol + NAD+ + H2O -> ? + NADH [Pseudomonas putida]; isobutyraldehyde + NAD+ + H2O <=> isobutyrate + NADH + H+ [Pseudomonas putida]; isopentanol + NAD+ + H2O -> ? + NADH [Pseudomonas putida]; specificity, best substrate: formaldehyde [Pseudomonas putida, Pseudomonas putida C-83]; reduced activity with increasing length of alkyl groups of aldehydes [Pseudomonas putida, Pseudomonas putida C-83]; no activity with n-butyraldehyde or n-valeraldehyde [Pseudomonas putida, Pseudomonas putida C-83]; no activity for methanol or ethanol [Pseudomonas putida, Pseudomonas putida C-83]; n-butanol + NAD+ + H2O -> ? + NADH [Pseudomonas putida]; n-hexanol + NAD+ + H2O -> ? + NADH [Pseudomonas putida]; n-pentanol + NAD+ + H2O -> ? + NADH [Pseudomonas putida]; n-propanol + NAD+ + H2O -> ? + NADH [Pseudomonas putida]; propionaldehyde + NAD+ + H2O -> propionate + NADH [Pseudomonas putida]
Cofactors: NAD+ [Pseudomonas putida]
Inhibitors (-): acetaldehyde (substrate n-butanol) [Pseudomonas putida]; ethanol (substrate n-butanol) [Pseudomonas putida]; n-butanol (substrate formaldehyde) [Pseudomonas putida]; n-Butyraldehyde (substrate formaldehyde or n-butanol) [Pseudomonas putida]; n-Hexanol (substrate formaldehyde) [Pseudomonas putida]; n-Propanol (substrate n-butanol) [Pseudomonas putida]; n-Valeraldehyde (substrate n-butanol) [Pseudomonas putida]; propionaldehyde (substrate formaldehyde) [Pseudomonas putida]
Ki: 0.27 mM for n-Butyraldehyde (substrate formaldehyde) [Pseudomonas putida]; 1.9 mM for n-Valeraldehyde (substrate n-butanol) [Pseudomonas putida]; 2.3 mM for n-Hexanol (substrate formaldehyde) [Pseudomonas putida]; 2.6 mM for n-Butyraldehyde (substrate n-butanol) [Pseudomonas putida]; 5.4 mM for n-butanol (substrate formaldehyde) [Pseudomonas putida]; 6.1 mM for acetaldehyde (substrate n-butanol) [Pseudomonas putida]; 35 mM for propionaldehyde (substrate formaldehyde) [Pseudomonas putida]; 70 mM for n-Propanol (substrate n-butanol) [Pseudomonas putida]; 90 mM for ethanol (substrate n-butanol) [Pseudomonas putida]
KM: Km for NAD+ with various aldehydes and alcohols [Pseudomonas putida]; 0.09 mM for formaldehyde [Pseudomonas putida]; 0.35 mM for NAD+ (+ formaldehyde) [Pseudomonas putida]; 4 mM for n-Hexanol [Pseudomonas putida]; 4.2 mM for Isopentanol [Pseudomonas putida]; 5.5 mM for benzyl alcohol [Pseudomonas putida]; 5.9 mM for acetaldehyde [Pseudomonas putida]; 6.2 mM for Isobutyraldehyde [Pseudomonas putida]; 6.5 mM for n-Pentanol [Pseudomonas putida]; 10.6 mM for n-butanol [Pseudomonas putida]; 30 mM for isobutanol [Pseudomonas putida]; 47 mM for propionaldehyde [Pseudomonas putida]; 50 mM for n-Propanol [Pseudomonas putida]; 100 mM for aryl alcohol [Pseudomonas putida]
pH optimum: 8.9 (formaldehyde) [Pseudomonas putida]; 10.8 (n-butanol) [Pseudomonas putida]
Purification: C-83 [Pseudomonas putida]

Ando, M.; Yoshimoto, T.; Ogushi, S.; Rikitake, K.; Shibata, S.; Tsuru, D. Formaldehyde dehydrogenase from Pseudomonas putida. Purification and some properties (1979), J. Biochem., 85, 1165-1172.
Organisms: Pseudomonas putida, Pseudomonas putida C-83
Protein: C-83 [Pseudomonas putida, Pseudomonas putida C-83]
Natural substrates and products: formaldehyde + NAD+ + H2O -> formate + NADH (enzyme of creatinine metabolism) [Pseudomonas putida, Pseudomonas putida C-83]
Substrates and products: formaldehyde + NAD+ + H2O => formate + NADH [Pseudomonas putida, Pseudomonas putida C-83]; glyoxal + NAD+ + H2O -> glyoxylate + NADH [Pseudomonas putida, Pseudomonas putida C-83]; propionaldehyde + NAD+ + H2O -> propionate + NADH [Pseudomonas putida, Pseudomonas putida C-83]; pyruvaldehyde + NAD+ + H2O -> pyruvate + NADH [Pseudomonas putida, Pseudomonas putida C-83]
Cofactors: NAD+ [Pseudomonas putida]
Inhibitors (-): 5,5'-dithiobis(2-nitrobenzoate) (partial) [Pseudomonas putida]; Cd2+ [Pseudomonas putida]; diisopropylphosphofluoridate (partial) [Pseudomonas putida]; EDTA (partial) [Pseudomonas putida]; Hg2+ [Pseudomonas putida]; Mn2+ (partial) [Pseudomonas putida]; N-Acetylimidazole (partial) [Pseudomonas putida]; Ni2+ [Pseudomonas putida]; o-phenanthroline (partial) [Pseudomonas putida]; p-chloromercuribenzoate [Pseudomonas putida]; phenylmethanesulfonyl fluoride [Pseudomonas putida]; Sodium tetrathionate (partial) [Pseudomonas putida]; Zn2+ (partial) [Pseudomonas putida]
KM: 0.056 mM for NAD+ [Pseudomonas putida]; 0.067 mM for formaldehyde [Pseudomonas putida]
Subunits: dimer (2 * 75000, SDS-PAGE) [Pseudomonas putida]
Molecular weight: 75000 Da (2 * 75000, SDS-PAGE) [Pseudomonas putida]; 150000 Da (gel filtration) [Pseudomonas putida]
pH optimum: 7.8 (formaldehyde) [Pseudomonas putida]
pH range: 6.6-8.3 (at pH 6.6 and 8.3 about 50% of activity maximum) [Pseudomonas putida]
Temperature optimum: 40 °C [Pseudomonas putida]
pH stability: 8 (15 h, 20% loss of activity) [Pseudomonas putida]; 8.5-10 (stable) [Pseudomonas putida]
Thermal stability: 40 °C (30 min, pH 7.5, stable) [Pseudomonas putida]; 55 °C (pH 7.5, 30 min, 50% loss of activity) [Pseudomonas putida]
Purification: C-83 [Pseudomonas putida]

Ogushi, S.; Ando, M.; Tsuru, D. Formaldehyde dehydrogenase from Pseudomonas putida: the role of a cysteinyl residue in the enzyme activity (1986), Agric. Biol. Chem., 50, 2503-2507.
Organisms: Pseudomonas putida, Pseudomonas putida C-83
Protein: C-83 [Pseudomonas putida, Pseudomonas putida C-83]
Substrates and products: formaldehyde + NAD+ + H2O -> formate + NADH [Pseudomonas putida, Pseudomonas putida C-83]
Inhibitors (-): H2O2 [Pseudomonas putida]; p-chloromercuribenzoate [Pseudomonas putida]

Ogushi, S.; Ando, M.; Tsuru, D. Formaldehyde dehydrogenase from Pseudomonas putida: a zinc metalloenzyme (1984), J. Biochem., 96, 1587-1591.
Organisms: Pseudomonas putida, Pseudomonas putida C-83
Protein: C-83 [Pseudomonas putida, Pseudomonas putida C-83]
Substrates and products: formaldehyde + NAD+ + H2O -> formate + NADH [Pseudomonas putida, Pseudomonas putida C-83]
Metals and ions: Zinc (zinc metalloenzyme, 2 zinc atoms per subunit, one participates in catalytic activity, the other is involved in maintaining the native conformation of the enzyme) [Pseudomonas putida]
Inhibitors (-): 2,2'-bipyridine (reversible inactivation, formation of an enzyme-Zn-bipyridine complex) [Pseudomonas putida]; 8-hydroxyquinoline [Pseudomonas putida]; EDTA [Pseudomonas putida]; o-phenanthroline [Pseudomonas putida]; p-chloromercuribenzoate [Pseudomonas putida]

Kung, H.F.; Wagner, C. Oxidation of C-1 compounds by Pseudomonas sp. MS (1970), Biochem. J., 116, 357-365.
Organisms: Pseudomonas putida, Pseudomonas putida MS
Protein: MS [Pseudomonas putida, Pseudomonas putida MS]
Substrates and products: formaldehyde + NAD+ + H2O -> formate + NADH [Pseudomonas putida, Pseudomonas putida MS]

Tate, S.; Dalton, H. A low-molecular-mass protein from Methylococcus capsulatus (Bath) is responsible for the regulation of formaldehyde dehydrogenase activity in vitro (1999), Microbiology, 145, 159-167.
Organisms: Methylococcus capsulatus, Methylococcus capsulatus Bath
Protein: Bath [Methylococcus capsulatus, Methylococcus capsulatus Bath]
Substrates and products: acetaldehyde + NAD+ + H2O -> acetate + NADH + H+ [Methylococcus capsulatus, Methylococcus capsulatus Bath]; formaldehyde + NAD+ + H2O -> formate + NADH [Methylococcus capsulatus, Methylococcus capsulatus Bath]
Cofactors: substrate specificity is regulated by modifin, FDH oxidizes formaldehyde exclusively and only in the presence of modifin, whereas a range of aldehydes and alcohols are oxidized in the absence of modifin, modifin cannot be replaced by glutathione [Methylococcus capsulatus]
Specific activity: 234 µmol/min/mg [Methylococcus capsulatus]
Subunits: tetramer (4 * 63000, ESI-MS) [Methylococcus capsulatus]
Molecular weight: 63000 Da (4 * 63000, ESI-MS) [Methylococcus capsulatus]; 250000 Da (gel filtration) [Methylococcus capsulatus]
Names used: FDH [Methylococcus capsulatus]

Ito, K.; Takahashi, M.; Yoshimoto, T.; Tsuru, D. Cloning and high-level expression of the glutathione-independent formaldehyde dehydrogenase gene from Pseudomonas putida (1994), J. Bacteriol., 176, 2483-2491.
Organisms: Pseudomonas putida
Substrates and products: formaldehyde + NAD+ + H2O -> formate + NADH
Cofactors: NAD+ (coenzyme binding domain: Gly-Xaa-Gly-Xaa-Xaa-Gly)
Metals and ions: Zinc (structural zinc-liganding amino acids: Cys-97, Cys-100, Cys-103, Cys-111); Zinc (active-site zinc-liganding amino acids: Cys-47 and His-68)
Inhibitors (-): 4-Methylpyrazole (native and recombinant protein)
Ki: 0.03 mM for 4-Methylpyrazole (native and recombinant protein)
Specific activity: 24.1 µmol/min/mg (recombinant protein, expressed in Escherichia coli)
Subunits: tetramer (4 * 42000, recombinant protein, expressed in Escherichia coli, SDS-PAGE, calculation from gene sequence)
Molecular weight: 42000 Da (4 * 42000, recombinant protein, expressed in Escherichia coli, SDS-PAGE, calculation from gene sequence); 150000 Da (recombinant protein, expressed in E. coli, gel filtration)
Cloning: expressed in Escherichia coli
Purification: recombinant protein, expressed in Escherichia coli

Sunga, A.J.; Cregg, J.M. The Pichia pastoris formaldehyde dehydrogenase gene (FLD1) as a marker for selection of multicopy expression strains of P. pastoris (2004), Gene, 330, 39-47.
Organisms: Komagataella pastoris, Komagataella pastoris NRRL Y-11430
Protein: methylotrophic yeast [Komagataella pastoris, Komagataella pastoris NRRL Y-11430]
Natural substrates and products: formaldehyde + NAD+ + H2O -> formate + NADH (required for growth on methanol as carbon source or methylamine as nitrogen source, reaction provides energy as NADH and protects against a toxic excess of formaldehyde) [Komagataella pastoris, Komagataella pastoris NRRL Y-11430]
Substrates and products: formaldehyde + NAD+ + H2O -> formate + NADH [Komagataella pastoris, Komagataella pastoris NRRL Y-11430]
Cofactors: NAD+ (tightly but not covalently bound to protein) [Komagataella pastoris]
Metals and ions: Zn2+ (two ions bound per subunit) [Komagataella pastoris]
Application: analysis (presence of enzyme can be used as a selectable marker in DNA-mediated transformations) [Komagataella pastoris]

Tanaka, N.; Kusakabe, Y.; Ito, K.; Yoshimoto, T.; Nakamura, K.T. Crystal structure of formaldehyde dehydrogenase from Pseudomonas putida: the structural origin of the tightly bound cofactor in nicotinoprotein dehydrogenases (2002), J. Mol. Biol., 324, 519-533.
Organisms: Pseudomonas putida
Protein: fdhA (P46154)
Natural substrates and products: formaldehyde + NAD+ + H2O -> formate + NADH (removal of toxic formaldehyde)
Substrates and products: formaldehyde + NAD+ + H2O -> formate + NADH
Cofactors: NAD+ (tightly but not covalently bound to protein, one molecule bound per subunit)
Metals and ions: Zn2+ (two ions bound per subunit)
Subunits: tetramer (4 * 42000)
Molecular weight: 42000 Da (4 * 42000); 170000 Da
Crystal structure: hanging drop vapor diffusion method

Sanghani, P.C.; Davis, W.I.; Zhai, L.; Robinson, H. Structure-function relationships in human glutathione-dependent formaldehyde dehydrogenase. Role of Glu-67 and Arg-368 in the catalytic mechanism (2006), Biochemistry, 45, 4819-4830.
Organisms: Homo sapiens
Natural substrates and products: formaldehyde + NAD+ + H2O -> formate + NADH + H+
Substrates and products: S-hydroxymethylglutathione + NAD+ + H2O -> S-formylglutathione + NADH + H+; S-nitrosoglutathione + NADH + H2O -> ?
Cofactors: NADH
Metals and ions: Zn2+
Inhibitors (-): dodecanoic acid
Ki: 0.148 mM for dodecanoic acid (formaldehyde dehydrogenase); 0.161 mM for dodecanoic acid (R368L mutant); 0.617 mM for dodecanoic acid (E67L mutant)
KM: 0.0017 mM for S-hydroxymethylglutathione (oxidation of S-hydroxymethylglutathione, formaldehyde dehydrogenase); 0.002 mM for NADH (oxidation of NADH, formaldehyde dehydrogenase); 0.0033 mM for NAD+ (reduction of NAD+, formaldehyde dehydrogenase); 0.0048 mM for S-nitrosoglutathione (reduction of S-nitrosoglutathione, formaldehyde dehydrogenase); 0.011 mM for NADH (oxidation of NADH, R368L mutant); 0.0144 mM for NAD+ (reduction of NAD+, R368L mutant); 0.038 mM for S-hydroxymethylglutathione (oxidation of S-hydroxymethylglutathione, R368L mutant); 0.116 mM for NAD+ (reduction of NAD+, E67L mutant); 0.16 mM for S-nitrosoglutathione (reduction of S-nitrosoglutathione, R368L mutant); 2.65 mM for S-hydroxymethylglutathione (oxidation of S-hydroxymethylglutathione, E67L mutant)
Variants: E67L (mutant shows, that Glu67 is critical for capturing the substrates for catalysis); R368L (mutant shows, that the predominant role of Arg-368 is in the binding of the coenzyme)
Subunits: homodimer
pH optimum: 7.5
Temperature optimum: 25 °C (S-nitrosoglutathione); 30 °C (S-hydroxymethylglutathione)
Crystal structure: formaldehyde dehydrogenase-adenosine 5'-diphosphate ribose and E67L-NADH binary complexes are determined
Cloning: for expression in Escherichia coli BL21 cells
Purification: DE52, Q-sepharose and Sephacryl S-100HR chromatographic steps
Names used: FDH; formaldehyde dehydrogenase

Ben Ali, M.; Gonchar, M.; Gayda, G.; Paryzhak, S.; Maaref, M.A.; Jaffrezic-Renault, N.; Korpan, Y. Formaldehyde-sensitive sensor based on recombinant formaldehyde dehydrogenase using capacitance versus voltage measurements (2007), Biosens. Bioelectron., 22, 2790-2795.
Organisms: Ogataea angusta, Ogataea angusta Tf 11-6, Ogataea angusta Tf-11-6
Substrates and products: formaldehyde + NAD+ + H2O -> formate + NADH + H+ [Ogataea angusta, Ogataea angusta Tf 11-6, Ogataea angusta Tf-11-6]
Cofactors: glutathione [Ogataea angusta]; NAD+ [Ogataea angusta]
Activators (+): best sensitivity of the biosensor is observed in 2.5 mM borate buffer, pH 8.4 [Ogataea angusta]
Inhibitors (-): biosensor output signal decreases substantially with the increase of borate buffer concentration. Sensitivity of the biosensor in 2.5 mM Tris-HCl buffer is decreased dramatically [Ogataea angusta]
Specific activity: 12 µmol/min/mg (at 20°C) [Ogataea angusta]
pH optimum: 8.4 (best sensitivity of the biosensor output signal is observed in 2.5 mM borate buffer, pH 8.4) [Ogataea angusta]
Cloning: FLD1 gene with the own promoter inserted into the integrative plasmid pYT1 containing LEU2 gene of Saccharomyces cerevisiae (as a selective marker). The constructed vector is used for multi-copy integration of the target gene into genome by transformation of the recipient cells of the strain NCYC 495 [Ogataea angusta]
Purification: by ion-exchange chromatography [Ogataea angusta]
Application: industry (construction of a formaldehyde-selective biosensor using NAD+- and glutathione-dependent recombinant formaldehyde dehydrogenase as a bio-recognition element immobilised on the surface of Si/SiO2/Si3N4 structure) [Ogataea angusta]
Names used: FDH [Ogataea angusta]; NAD+- and glutathione-dependent formaldehyde dehydrogenase [Ogataea angusta]

Demkiv, O.M.; Paryzhak, S.Y.; Gayda, G.Z.; Sibirny, V.A.; Gonchar, M.V. Formaldehyde dehydrogenase from the recombinant yeast Hansenula polymorpha: isolation and bioanalytic application (2007), FEMS Yeast Res., 7, 1153-1159.
Organisms: Ogataea angusta, Ogataea angusta NCYC 495
Protein: stable recombinant strain Tf 11-6 [Ogataea angusta]
Substrates and products: formaldehyde + NAD+ + H2O -> formate + NADH + H+ [Ogataea angusta, Ogataea angusta NCYC 495]
Cofactors: glutathione (dependent on) [Ogataea angusta]; NAD+ (dependent on) [Ogataea angusta]
Activators (+): methanol (cultivation on 1% methanol provides the highest level of enzyme synthesis for recipient and overproducing strains) [Ogataea angusta]
Specific activity: 4.5 µmol/min/mg (the stable recombinant strain Tf 11-6 in cell-free extract) [Ogataea angusta]; 7 µmol/min/mg (FdDH specific activity in cell-free extract of Tf 11-6, cultivated in methanol medium supplemented with 10 mM formaldehyde) [Ogataea angusta]; 17 µmol/min/mg (3.8fold purified enzyme at 25°C) [Ogataea angusta]; 27 µmol/min/mg (3.8fold purified enzyme at 37°C) [Ogataea angusta]
Subunits: dimer (2 * 40000, SDS-PAGE) [Ogataea angusta]
Molecular weight: 40000 Da (2 * 40000, SDS-PAGE) [Ogataea angusta]
pH range: 7.5-8.5 [Ogataea angusta]
Temperature optimum: 50 °C [Ogataea angusta]
pH stability: 7-8.5 [Ogataea angusta]
Thermal stability: 30-65 °C (at 65°C, the enzyme retains about 60% of its highest activity (assay time of ca. 5 min), which is equal to the level of FdDH activity at 30°C) [Ogataea angusta]
Storage: -10°C, ammonium sulfate solution (80% saturation), 2 mM DTT [Ogataea angusta]
Cloning: FLD1 gene with its own promoter is recloned into LEU2-containing integrative plasmid pYT1 devoid of the autonomously replicating sequence to be used for multicopy integration of the gene into chromosome of the recipient strain NCYC 495 [Ogataea angusta]
Purification: by two-step anion-exchange chromatography and precipitation by 80% (NH4)2SO4, precipitate, 3.8fold purified [Ogataea angusta]
Application: industry (high thermostability makes FdDH potentially useful for bioanalytic purposes, namely, for formaldehyde assay in food products, wastewater, and pharmaceuticals, and for biotransformation of formaldehyde to formic acid) [Ogataea angusta]
Names used: FdDH [Ogataea angusta]

Nikitina, O.; Shleev, S.; Gayda, G.; Demkiv, O.; Gonchar, M.; Gorton, L.; Csoeregi, E.; Nistor, M. Bi-enzyme biosensor based on NAD+- and glutathione-dependent recombinant formaldehyde dehydrogenase and diaphorase for formaldehyde assay (2007), Sens. Actuators B Chem., B125, 1-9.
Organisms: Ogataea angusta, Ogataea angusta Tf 11-6
Substrates and products: formaldehyde + NAD+ + H2O -> formate + NADH + H+ [Ogataea angusta, Ogataea angusta Tf 11-6]
Cofactors: glutathione [Ogataea angusta]; NAD+ [Ogataea angusta]
Specific activity: 16.9 µmol/min/mg [Ogataea angusta]
pH optimum: 7.5 (maximum response of the biosensor) [Ogataea angusta]
pH stability: FDH is not stable at a pH below 6.5, but shows higher stability in an alkaline pH domain [Ogataea angusta]
Storage: -10°C [Ogataea angusta]
Purification: by ion-exchange chromatography [Ogataea angusta]
Application: industry (development of a bi-enzyme biosensor for formaldehyde using diaphorase from Bacillus stearothermophilus, NAD+- and glutathione-dependent FDH as bio-recognition elements. Both enzymes can be immobilized on the top of a graphite electrode together with two osmium-redox polymers. Characteristics of the optimized formaldehyde biosensor are sensitivity, detection limit, and linear dynamic range) [Ogataea angusta]
Names used: FDH [Ogataea angusta]; NAD+- and glutathione-dependent formaldehyde dehydrogenase [Ogataea angusta]

Achmann, S.; Hermann, M.; Hilbrig, F.; Jerome, V.; Haemmerle, M.; Freitag, R.; Moos, R. Direct detection of formaldehyde in air by a novel NAD+- and glutathione-independent formaldehyde dehydrogenase-based biosensor (2008), Talanta, 75, 786-791.
Organisms: Hyphomicrobium zavarzinii, Hyphomicrobium zavarzinii ZV 580
Substrates and products: formaldehyde + H2O + NAD+ -> formate + NADH + H+ [Hyphomicrobium zavarzinii, Hyphomicrobium zavarzinii ZV 580]
Cofactors: pyrroloquinoline quinone may be the bound cofactor [Hyphomicrobium zavarzinii]
Metals and ions: Ca2+ (plays an important role in the active centre of DL-FDH and for the sensing purpose) [Hyphomicrobium zavarzinii]
Activators (+): methanol (stabilizes) [Hyphomicrobium zavarzinii]
Purification: partially purified [Hyphomicrobium zavarzinii]
Application: industry (amperometric enzyme-based sensor-system for the direct detection of formaldehyde in air, based on a native bacterial NAD+- and glutathione-independent formaldehyde dehydrogenase as biorecognition element. With the elimination of NAD+ it is much more promising to obtain a sensor device with higher long-term stability) [Hyphomicrobium zavarzinii]
Names used: DL-FDH [Hyphomicrobium zavarzinii]; dye-linked formaldehyde dehydrogenase [Hyphomicrobium zavarzinii]; NAD+- and glutathione-independent formaldehyde dehydrogenase [Hyphomicrobium zavarzinii]

Jerome, V.; Hermann, M.; Hilbrig, F.; Freitag, R. Development of a fed-batch process for the production of a dye-linked formaldehyde dehydrogenase in Hyphomicrobium zavarzinii ZV 580 (2007), Appl. Microbiol. Biotechnol., 77, 779-788.
Organisms: Hyphomicrobium zavarzinii, Hyphomicrobium zavarzinii ZV 580
Substrates and products: formaldehyde + H2O + NAD+ -> formate + NADH + H+ [Hyphomicrobium zavarzinii, Hyphomicrobium zavarzinii ZV 580]
Cofactors: processes formaldehyde in a highly selective manner and without need for NAD(P). The dlFalDH cofactor is an unidentified quinone [Hyphomicrobium zavarzinii]
Metals and ions: Ca2+ (is required for the stabilization of the tetrameric structure of dlFalDH and for its optimal functionality) [Hyphomicrobium zavarzinii]
Activators (+): culture in the fed-batch mode in the bioreactor and active methylamine consumption positively affect dlFalDH productivity [Hyphomicrobium zavarzinii]
Inhibitors (-): down-regulation of the dlFalDH production in correlation with the absence of methylamine hydrochloride consumption [Hyphomicrobium zavarzinii]
Subunits: tetramer (4 * 45000-55000, SDS-PAGE) [Hyphomicrobium zavarzinii]
Application: degradation (physiological significance of dlFalDH in the formaldehyde metabolism in Hyphomicrobium zavarzinii ZV 580 cultured on C1 compounds) [Hyphomicrobium zavarzinii]
Names used: dlFalDH [Hyphomicrobium zavarzinii]; dye-linked formaldehyde dehydrogenase [Hyphomicrobium zavarzinii]

Demkiv, O.; Smutok, O.; Paryzhak, S.; Gayda, G.; Sultanov, Y.; Guschin, D.; Shkil, H.; Schuhmann, W.; Gonchar, M. Reagentless amperometric formaldehyde-selective biosensors based on the recombinant yeast formaldehyde dehydrogenase (2008), Talanta, 76, 837-846.
Organisms: Ogataea angusta
Natural substrates and products: formaldehyde + NAD+ + H2O -> formate + NADH + H+ (key enzyme of formaldehyde metabolism in microorganisms)
KM: 0.18 mM for formaldehyde (KM value of the used FdDH in solution from the wild strains); 119.9 mM for formaldehyde (immobilized enzyme in a bioactive layer on the transducer surface, apparent Michaelis-Menten constant derived from the formaldehyde calibration curves is 120 mM with a linear detection range for formaldehyde up to 20 mM)
pH range: 7.6-8.3 (optimal pH-value for the developed FdDH-based biosensor)
Temperature range: 45-50 °C (optimal temperature for the developed FdDH-based biosensor)
Storage: 14 h and 1 mM during 22 h, the storage stability of the developed biosensors is found to be longer than 18 days at 4°C; the developed sensors demonstrate a good operational stability at comparatively low formaldehyde concentrations of 2 mM during
Cloning: construction of a recombinant yeast clone originated from the recipient strain of thermotolerant methylotrophic yeast Hansenula polymorpha which is a NAD+- and glutathione dependent FdDH over-producer
Purification: FdDH ss isolated from the cell-free extract by a two-step ion exchange chromatography
Application: biotechnology (development of novel formaldehyde-selective amperometric biosensors based on immobilized NAD+- and glutathione dependent formaldehyde dehydrogenase with high selectivity to formaldehyde and a low cross-sensitivity to other substances, the laboratory prototype of the sensor is applied for FA testing in some real samples of pharmaceutical (formidron), disinfectant (descoton forte) and industrial product (formalin))
Names used: FdDH; formaldehyde dehydrogenase; NAD+-dependent formaldehyde dehydrogenase

Marzuki, N.; Bakar, F.; Salleh, A.; Heng, L.; Yusof, N.; Siddiquee, S. Electrochemical biosensor immobilization of formaldehyde dehydrogenase with Nafion for determination of formaldehyde from Indian mackerel (Rastrelliger kanagurta) fish (2012), Curr. Anal. Chem., 8, 534-542.
Organisms: Rastrelliger kanagurta
Protein: Indian mackerel
Natural substrates and products: formaldehyde + NAD+ + H2O -> formate + NADH + H+
Cofactors: NAD+
pH optimum: 8 (Nafion membrane-immobilized enzyme)
Storage: 4°C, Nafion membrane-immobilized enzyme, more than 6 months, remains stable
Names used: FDH

Demkiv, O.; Paryzhak, S.; Ishchuk, E.; Gayda, G.; Gonchar, M. Activities of the enzymes of formaldehyde catabolism in recombinant strains of Hansenula polymorpha (2011), Microbiology, 80, 307-313.
Organisms: Ogataea angusta
Natural substrates and products: formaldehyde + NAD+ + H2O -> formate + NADH + H+
Substrates and products: formaldehyde + NAD+ + H2O -> formate + NADH + H+
Cofactors: glutathione; NAD+
Source tissue: culture condition:methanol-grown cell
Temperature optimum: 37
Names used: FADH; NAD+- and glutathione_dependent formaldehyde dehydrogenase

BRENDA reference 741521
Organisms: Pseudomonas aeruginosa, Pseudomonas aeruginosa LESB58
Protein: fdhA (Q9HTE3) [Pseudomonas aeruginosa, Pseudomonas aeruginosa LESB58]
Reaction and mechanism: formaldehyde + NAD+ + H2O = formate + NADH + H+ (Pseudomonas aeruginosa FDH has a conserved glutathione-independent ping pong mechanism of formaldehyde oxidization) [Pseudomonas aeruginosa]
Natural substrates and products: formaldehyde + NAD+ + H2O -> formate + NADH + 2 H+ [Pseudomonas aeruginosa, Pseudomonas aeruginosa LESB58]
Cofactors: NAD+ (NAD+-binding mode analysis, with two bound zinc ions per monomer of the tetrameric enzyme) [Pseudomonas aeruginosa]
Metals and ions: Zn2+ (required) [Pseudomonas aeruginosa]
Activators (+): the enzyme from Pseudomonas putida is an exception in that it does not depend on glutathione for catalysis [Pseudomonas aeruginosa]
Function: evolution (formaldehyde dehydrogenase (FDH) is a member of the zinc-containing medium-chain alcohol dehydrogenase family) [Pseudomonas aeruginosa]; physiological function (the enzyme oxidizes toxic formaldehyde to formate using NAD+ as an electron carrier) [Pseudomonas aeruginosa]
Subunits: three-dimensional structure modelling and analysis [Pseudomonas aeruginosa]; tetramer (the active form with each monomer (350-400 amino-acid residues) consisting of catalytic and coenzyme binding domains together with two bound zinc ions) [Pseudomonas aeruginosa]
pH optimum: 7.5 (assay at) [Pseudomonas aeruginosa]
Crystal structure: purified recombinant enzyme, sitting drop vapour diffusion method, mixing of 0.001 ml of 15 mg/ml FDH protein and 4 mg/ml NAD+ in 10 mM Tris-HCl, pH 8.0, and 1 mM DTT, with 0.001 ml of reservoir solution containing 0.1 M Bis-Tris, pH 5.5, and 1.8 M ammonium sulfate, at 18°C, method optimization, X-ray diffraction structure determination and analysis at 2.7 A resolution, molecular replacement method, and modelling [Pseudomonas aeruginosa]
Cloning: gene fdhA, recombinant expression of His-tagged enzyme in Escherichia coli strain BL21(DE3)/pG-TF2 [Pseudomonas aeruginosa]
Purification: recombinant His-tagged enzyme from Escherichia coli strain BL21(DE3)/pG-TF2 by nickel affinity chromatography dialysis, anion exchange chromatography, and dialysis against crystallization buffer [Pseudomonas aeruginosa]
Names used: FDH [Pseudomonas aeruginosa]; fdhA (gene name, UniProt) [Pseudomonas aeruginosa]; glutathione-independent formaldehyde dehydrogenase [Pseudomonas aeruginosa]

Nakamura, H.; Kato, K.; Masuda, Y.; Kato, K. Activity of formaldehyde dehydrogenase on titanium dioxide films with different crystallinities (2015), Appl. Surf. Sci., 329, 262-268 .
Organisms: Pseudomonas sp.
Natural substrates and products: formaldehyde + NAD+ + H2O -> formate + NADH + 2 H+
Cofactors: NAD+
Function: analysis of the influence of the crystallinity of titanium dioxide (TiO2) filmson the quantity and activity of the immobilized formaldehyde dehydrogenase, interactions between the FDH and TiO2thin film surfaces , overview. TiO2films with high crystallinity, which are annealed at 550°C, show higher enzyme immobilization and activity compared with the non-annealed TiO2film
Source tissue: commercial preparation
Variants: analysis of the influence of the crystallinity of titanium dioxide (TiO2) filmson the quantity and activity of the immobilized formaldehyde dehydrogenase, overview. TiO2films with high crystallinity, which are annealed at 550°C, show higher enzyme immobilization and activity compared with the non-annealed TiO2film. Immobilization of the enzyme on the TiO2thin films, method, overview
pH optimum: 7.4 (assay at)
Temperature optimum: 30 °C (assay at)
Names used: FDH